Kinase or kinase group: IKK epsilon
Species: Homo sapiens
Database: Phospho.ELM

Substrates and sites (2):
- IRF3 (interferon regulatory factor 3): S386 VEMARVGGASSLENTVDLHIS; PMID 14703513
- RELA (RELA proto-oncogene, NF-kB subunit): S536 GLLSGDEDFSSIADMDFSALL; PMID 15489227
